MNXR105853: Y+LAT2 Utilized transport

Reaction: L-lysine [side 1] + Na(+) [side 2] + L-phenylalanine [side 2] = L-lysine [side 2] + Na(+) [side 1] + L-phenylalanine [side 1]
Mass and charge balanced. Transport between compartments.

The same reaction in each source database:
- BiGG r1942 (Y+LAT2 Utilized transport): Sodium [cytosol] + L-Phenylalanine [cytosol] + L-Lysine [extracellular] = L-Lysine [cytosol] + Sodium [extracellular] + L-Phenylalanine [extracellular]
- VMH r1942: Sodium [extracellular] + L-lysine [cytosol] + L-phenylalanine [extracellular] => Sodium [cytosol] + L-lysine [extracellular] + L-phenylalanine [cytosol]
